AMP biosynthesis via de novo pathway in Nostoc sp. (strain PCC 7120 / SAG 25.82 / UTEX 2576)

Class: Purine metabolism

Sub-pathway: AMP from IMP
Step 1 of 2: Adenylosuccinate synthetase, gene purA (alr4784), UniProt Q8YMZ0, EC 6.3.4.4
  IMP + L-aspartate + GTP = N(6)-(1,2-dicarboxyethyl)-AMP + GDP + phosphate + 2 H(+) [RHEA:15753]
  Cofactors: Mg(2+)
  Location: Cytoplasm
  Function: Plays an important role in the de novo pathway of purine nucleotide biosynthesis. Catalyzes the first committed step in the biosynthesis of AMP from IMP.
  Evidence for the pathway: by sequence model
